(-)-pluviatolide synthase
KEGG ortholog K21207
Symbol: CYP719A23_24
EC: 1.14.19.72

[Reactions catalysed]
  Matairesinol + [Reduced NADPH---hemoprotein reductase] + Oxygen <=> Pluviatolide + [Oxidized NADPH---hemoprotein reductase] + 2 H2O (R11222)

[Pathways]
  Biosynthesis of various plant secondary metabolites (map00999)
  Metabolic pathways (map01100)
  Biosynthesis of secondary metabolites (map01110)

[Modules]
  Podophyllotoxin biosynthesis, coniferyl alcohol => podophyllotoxin (M00902)

[Functional classification]
  KEGG Orthology (KO) > Brite Hierarchies > Protein families: metabolism > Cytochrome P450
  Enzymes > 1. Oxidoreductases > 1.14  Acting on paired donors, with incorporation or reduction of molecular oxygen > 1.14.19  With oxidation of a pair of donors resulting in the reduction of O2 to two molecules of water > 1.14.19.72  (-)-pluviatolide synthase
  Cytochrome P450 > Cytochrome P450, plant type > CYP719 family

[References]
  Marques JV et al. Next generation sequencing in predicting gene function in podophyllotoxin biosynthesis. J Biol Chem 288:466-79 (2013) PMID:23161544 [CYP719A23 CYP719A24]
